Curated chemical-gene interactions, Comparative Toxicogenomics Database
Organism: organism not stated

Interactions in context:
- the compound binds to and affects the activity of RARB protein (PMID 16954431)
- the compound binds to and affects the activity of RARG protein (PMID 16954431)

Compound: tazarotene (MeSH C086827)
